Organism: Escherichia coli (strain K12 / DH10B)

Sub-pathway: 4-aminobutanal from putrescine (transaminase route)
Step 1 of 1: Putrescine aminotransferase, gene patA (ECDH10B_3248), UniProt B1XG77, EC 2.6.1.82, 2.6.1.29
  an alkane-alpha,omega-diamine + 2-oxoglutarate => an omega-aminoaldehyde + L-glutamate [RHEA:18217]
  putrescine + 2-oxoglutarate => 1-pyrroline + L-glutamate + H2O [RHEA:12268]
  cadaverine + 2-oxoglutarate => 5-aminopentanal + L-glutamate [RHEA:61624]
  Cofactors: pyridoxal 5'-phosphate
  Evidence for the pathway: by sequence model

Sub-pathway: 4-aminobutanoate from 4-aminobutanal
Step 1 of 1: Gamma-aminobutyraldehyde dehydrogenase, gene patD (ECDH10B_1574), UniProt B1XDF5, EC 1.2.1.19, 1.2.1.-
  4-aminobutanal + NAD(+) + H2O => 4-aminobutanoate + NADH + 2 H(+) [RHEA:19105]
  5-aminopentanal + NAD(+) + H2O => 5-aminopentanoate + NADH + 2 H(+) [RHEA:61632]
  Evidence for the pathway: by sequence model

Pathway: putrescine degradation (amine and polyamine degradation) in Escherichia coli (strain K12 / DH10B).
